# RRAS2 (RAS related 2)

Organism: Homo sapiens
Source: PhosphoSitePlus regulatory sites

Modified sites with a known effect (1):
- S186 phosphorylation: QEQECPPsPEPTRKE | process: carcinogenesis, induced | PMID 27086924

Protein type: G protein; G protein, monomeric; G protein, monomeric, Ras; Motility/polarity/chemotaxis; Oncoprotein
UniProt: P62070
